Reaction: acetate (MNXM26) + L-phenylalanine (MNXM741664) = N-acetyl-L-phenylalanine (MNXM4052) + H2O (WATER)
Mass and charge balanced.
Compounds:
- acetate (MNXM26; chebi:30089), C2H3O2, charge -1, SMILES CC(=O)[O-]
- L-phenylalanine (MNXM741664; chebi:58095), C9H11NO2, charge 0, SMILES [NH3+][C@@H](CC1=CC=CC=C1)C(=O)[O-]
- N-acetyl-L-phenylalanine (MNXM4052; chebi:57702), C11H12NO3, charge -1, SMILES CC(=O)N[C@@H](CC1=CC=CC=C1)C(=O)[O-]
- H2O (WATER; mnx:WATER), H2O, charge 0, SMILES [H]O[H]

The same reaction in each source database:
- Rhea: N-acetyl-L-phenylalanine + H2O = L-phenylalanine + acetate
- SABIO-RK: H2O + N-Acetyl-L-phenylalanine = L-Phenylalanine + Acetate

Names: N-acyl-aliphatic-L-amino acid amidohydrolase
EC numbers: 3.5.1.14 (N-acyl-aliphatic-L-amino acid amidohydrolase)
Source identifiers: Rhea 54188, SABIO-RK 8120
MetaNetX MNXR133699
